Reaction: NADH (MNXM10) + dTDP-2,6-dideoxy-D-glycero-hex-2-enos-4-ulose (MNXM162672) + H(+) (MNXM1) = dTDP-4-dehydro-2,6-dideoxy-alpha-D-glucose (MNXM5728) + NAD(+) (MNXM8)
Mass and charge balanced.
Compounds:
- NADH (MNXM10; chebi:57945), C21H27N7O14P2, charge -2, SMILES NC(=O)C1=CN([C@@H]2O[C@H](COP(=O)([O-])OP(=O)([O-])OC[C@H]3O[C@@H](N4C=NC5=C4N=CN=C5N)[C@H](O)[C@@H]3O)[C@@H](O)[C@H]2O)C=CC1
- dTDP-2,6-dideoxy-D-glycero-hex-2-enos-4-ulose (MNXM162672; chebi:88119), C16H20N2O14P2, charge -2, SMILES CC1=CN([C@H]2C[C@H](O)[C@@H](COP(=O)([O-])OP(=O)([O-])O[C@@H]3C=C(O)C(=O)[C@@H](C)O3)O2)C(=O)NC1=O
- H(+) (MNXM1; mnx:PROTON), H, charge 1, SMILES [H+]
- dTDP-4-dehydro-2,6-dideoxy-alpha-D-glucose (MNXM5728; chebi:84537), C16H22N2O14P2, charge -2, SMILES CC1=CN([C@H]2C[C@H](O)[C@@H](COP(=O)([O-])OP(=O)([O-])O[C@@H]3C[C@@H](O)C(=O)[C@@H](C)O3)O2)C(=O)NC1=O
- NAD(+) (MNXM8; chebi:57540), C21H26N7O14P2, charge -1, SMILES NC(=O)C1=CC=C[N+]([C@@H]2O[C@H](COP(=O)([O-])OP(=O)([O-])OC[C@H]3O[C@@H](N4C=NC5=C4N=CN=C5N)[C@H](O)[C@@H]3O)[C@@H](O)[C@H]2O)=C1

The same reaction in each source database:
- ModelSEED: NAD + dTDP-4-oxo-2,6-dideoxy-alpha-D-glucose = NADH + H+ + dTDP 1-ester with (6R)-5,6-dihydro-4-hydroxy-6-methyl-5-oxo-2H-pyran

Names: NAD(P)H-dependent TDP-3,4-diketo-2,6-dideoxy-D-glucose 3-ketoreductase; RXN-12405.c.metaexp.NAD_NADH; dTDP-3,4-diketo-2,6-dideoxy-D-glucose 3-ketoreductase
EC numbers: 1.17.1.-
Source identifiers: ModelSEED rxn37161
MetaNetX MNXR182212
